Text mining of the figure suggests these Mus musculus genes: Hdac1, Hmgb1, ac

Caption: Hypothetical role of Hsp72 in the regulation of oxidative stress-induced HMGB1 cytoplasmic translocation and release. In response to stresses (e.g., heat shock), Hsp72 is produced to maintain a pool of Hsp72 in the cytoplasm. Upon stimulation with secondary oxidative stress (e.g., H2O2), Hsp72 is translocated into the nucleus, where it directly, or indirectly, interacts with various nuclear proteins (such as HMGB1 and histone deacetylase 1 (HDAC1). The intranuclear Hsp72-HMGB1 consequently prevents HMGB1 cytoplasmic translocation and subsequent release via the secretory lysosome pathway.
Paper: Nuclear Heat Shock Protein 72 as a Negative Regulator of Oxidative Stress (Hydrogen Peroxide)-Induced HMGB1 Cytoplasmic Translocation and Release. Daolin Tang, et al. J Immunol. ;178(11):7376-7384. PMC1976272, F7
Pathway figure: Hypothetical role of Hsp72 in the regulation of oxidative stress-induced HMGB1 cytoplasmic translocation and release
